EC 1.13.11.31: arachidonate 12-lipoxygenase (BRENDA) (part 1 of 6)
Reaction: arachidonate + O2 = (5Z,8Z,10E,14Z)-(12S)-12-hydroperoxyicosa-5,8,10,14-tetraenoate
Class: Oxidoreductases > Acting on single donors with incorporation of molecular oxygen (oxygenases) > With incorporation of two atoms of oxygen
Synonyms: (12R)-lipoxygenase, (12R)-LOX, 11R-lipoxygenase, 11R-LOX, 12(R)-lipoxygenase, 12(S)-lipoxygenase, 12-hLO, 12-lipoxygenase, 12-LO, 12-LOX, 12/15 lipoxygenase, 12/15-lipoxygenase, 12/15-lipoxygenases, 12/15-LO, 12/15-LOX, 12/15LO, 12DELTA-lipoxygenase, 12LO, 12R-lipoxygenase, 12R-LOX, 12R-LOX-2, 12S-lipoxygenase, 15-lipoxygenase, 15-LO, 2-lipoxygenase, 2/15-lipoxygenase, ALOX 12, ALOX 12/15, ALOX12, Alox12b, Alox15, ALOX15B, ALOX5, arachidonate 12/15-lipoxygenase, C-12 lipoxygenase, cardiac 12/15-LOX, DELTA 12-lipoxygenase, epidermal-type lipoxygenase, hp-12LOX, human platelet 12-lipoxygenase, leukocyte-type 12-lipoxygenase, leukocyte-type 12-LOX, leukocyte-type 12/15-lipoxygenase, leukocyte-type lipoxygenase, leukotriene A4 synthase M, lipoxygenase 12, LOX, LOX-12, LTA4 synthase, oxylipin-producing enzyme, oygenase, arachidonate 12-lip-, P-12LOX, p12-LO, p12-LOX, platelet 12-lipoxygenase, platelet-type 12(S)-lipoxygenase, platelet-type 12-human lipoxygenase, platelet-type 12-lipoxygenase, platelet-type 12-LOX, platelet-type 12LO, Platelet-type lipoxygenase 12, zf12-LOX
BRENDA pathways: arachidonic acid metabolism
KEGG pathways: Arachidonic acid metabolism; Linoleic acid metabolism
MetaCyc pathways: anandamide lipoxygenation; arachidonate metabolites biosynthesis; divinyl ether biosynthesis II; docosahexaenoate metabolites biosynthesis; icosapentaenoate metabolites biosynthesis; linoleate metabolites biosynthesis; lipoxin biosynthesis; maresin biosynthesis; peptido-conjugates in tissue regeneration biosynthesis; traumatin and (Z)-3-hexen-1-yl acetate biosynthesis

Matsuda, S.; Suzuki, H.; Yoshimoto, T.; Yamamoto, S.; Miyatake, A. Analysis of non-heme iron in arachidonate 12-lipoxygenase of porcine leukocytes (1991), Biochim. Biophys. Acta, 1084, 202-204.
Organisms: Sus scrofa
Substrates and products: arachidonate + O2 -> (5Z,8Z,10E,14Z)-(12S)-12-hydroperoxyicosa-5,8,10,14-tetraenoate (i.e. 5Z,8Z,11Z,14Z-eicosatetraenoic acid)
Metals and ions: Iron (contains 0.7 gatom of non-heme iron per mol of enzyme)
Inhibitors (-): 2,2'-dipyridyl (1 mM, 87% inactivation, no reactivation by addition of excess Fe2+ or Fe3+)
Source tissue: leukocyte

Hada, T.; Ueda, N.; Takahashi, Y.; Yamamoto, S. Catalytic properties of human platelet 12-lipoxygenase as compared with the enzymes of other origins (1991), Biochim. Biophys. Acta, 1083, 89-93.
Organisms: Bos taurus, Homo sapiens, Sus scrofa
Substrates and products: 11,14,17-eicosatrienoic acid + O2 -> ? (no activity with enzyme from platelet) [Homo sapiens, Bos taurus]; 11,14,17-eicosatrienoic acid + O2 -> ? (enzyme from leukocyte) [Sus scrofa, Bos taurus]; 11,14-eicosadienoic acid + O2 -> ? (no activity with enzyme from platelet) [Homo sapiens, Bos taurus]; 11,14-eicosadienoic acid + O2 -> ? (enzyme from leukocyte) [Sus scrofa, Bos taurus]; 15(S)-hydroperoxy-5Z,8Z,11Z,13E-eicosatetraenoic acid + O2 -> ? [Sus scrofa, Bos taurus]; 15(S)-hydroperoxy-5Z,8Z,11Z,13E-eicosatetraenoic acid + O2 -> ? (enzyme possesses 14,15-leukotriene A4 synthase activity, 8-oxygenase activity and 14-oxygenase activity; product: 14R,15S-dihydroxy-5Z,8Z,10E,12E-eicosatetraenoic acid + 14S,15S-dihydroxy-5Z,8Z,10E,12E-eicosatetraenoic acid + 8S,15S-dihydroxy-5Z,9E,11Z,13E-eicosatetraenoic acid + 8R,15S-dihydroxy-5Z,9E,11Z,13E-eicosatetraenoic acid + 8R,15S-dihydroxy-5Z,9E,11E,13E-eicosatetraenoic acid + 8S,15S-dihydroxy-5Z,9E,11E,13E-eicosatetraenoic acid) [Homo sapiens]; 4,7,10,13,16,19-docosahexaenoic acid + O2 -> ? [Homo sapiens, Sus scrofa, Bos taurus]; 5(S)-hydroxy-6E,8Z,11Z,14Z-eicosatetraenoic acid + O2 -> 5,12-(5S,12S)-dihydroxy-6E,8Z,10E,14Z-eicosatetraenoic acid + 5,12-(5S,15S)-dihydroxy-6E,8Z,11Z,13E-eicosatetraenoic acid [Sus scrofa]; 5(S)-hydroxy-6E,8Z,11Z,14Z-eicosatetraenoic acid + O2 -> 5,12-(5S,12S)-dihydroxy-6E,8Z,10E,14Z-eicosatetraenoic acid + 5,12-(5S,15S)-dihydroxy-6E,8Z,11Z,13E-eicosatetraenoic acid (weak activity; product: 5S,12S-dihydroxy-6E,8Z,10E,14Z-eicosatetraenoic acid and 5S,15S-dihydroxy-6E,8Z,11Z,13E-eicosatetraenoic acid are produced in a ratio of about 8:2) [Homo sapiens]; 5(S)-hydroxy-6E,8Z,11Z,14Z-eicosatetraenoic acid + O2 -> 5,12-(5S,12S)-dihydroxy-6E,8Z,10E,14Z-eicosatetraenoic acid + 5,12-(5S,15S)-dihydroxy-6E,8Z,11Z,13E-eicosatetraenoic acid (enzyme from leukocyte, no activity with enzyme from platelet) [Bos taurus]; 5,8,11,14,17-eicosapentaenoic acid + O2 -> 12-hydroxy-5,8,10,14,17-eicosapentaenoic acid [Homo sapiens, Sus scrofa, Bos taurus]; 8,11,14-eicosatrienoic acid + O2 -> 12-hydroxyeicosatrienoic acid [Homo sapiens, Sus scrofa, Bos taurus]; alpha-linolenic acid + O2 -> ? (no activity with enzyme from platelet) [Homo sapiens, Bos taurus]; alpha-linolenic acid + O2 -> ? (activity with enzyme from leukocyte) [Sus scrofa, Bos taurus]; arachidonate + O2 -> (5Z,8Z,10E,14Z)-(12S)-12-hydroperoxyicosa-5,8,10,14-tetraenoate (i.e. 5Z,8Z,11Z,14Z-eicosatetraenoic acid) [Homo sapiens, Sus scrofa, Bos taurus]; gamma-linolenic acid + O2 -> 10-hydroxy-octadeca-6Z,8E,12Z-trienoic acid [Sus scrofa]; gamma-linolenic acid + O2 -> 10-hydroxy-octadeca-6Z,8E,12Z-trienoic acid (weak activity) [Homo sapiens]; gamma-linolenic acid + O2 -> 10-hydroxy-octadeca-6Z,8E,12Z-trienoic acid (enzyme from leukocyte, no activity with enzyme from platelet) [Bos taurus]; linoleic acid + O2 -> 13(S)-hydroperoxy-9Z,11E-octadecadienoic acid (no activity with enzyme from platelet) [Homo sapiens, Bos taurus]; linoleic acid + O2 -> 13(S)-hydroperoxy-9Z,11E-octadecadienoic acid (enzyme from leukocyte) [Sus scrofa, Bos taurus]
KM: 0.003 mM for 5,8,11,14,17-eicosapentaenoic acid [Homo sapiens]; 0.0035 mM for 8,11,14-eicosatrienoic acid [Homo sapiens]; 0.008 mM for arachidonic acid [Homo sapiens]
Specific activity: 0.3 µmol/min/mg [Homo sapiens, Bos taurus]
Localisation: cytosol [Homo sapiens, Sus scrofa, Bos taurus]
Source tissue: leukocyte [Homo sapiens, Sus scrofa, Bos taurus]; platelet [Homo sapiens, Bos taurus]

Van der Donk, E.M.M.; Dubois, G.R.; Verhagen, J.; Veldink, G.A.; Vliegenhart, J.F.G. Improved purification of 12-lipoxygenase from rat basophilic leukemia cells and conditions for optimal enzyme activity (1991), Biochim. Biophys. Acta, 1074, 443-447.
Organisms: Rattus norvegicus
Substrates and products: arachidonate + O2 -> (5Z,8Z,10E,14Z)-(12S)-12-hydroperoxyicosa-5,8,10,14-tetraenoate (i.e. 5Z,8Z,11Z,14Z-eicosatetraenoic acid)
Metals and ions: Ca2+ (not essential for activity, partially purified enzyme is stimulated approximately 2fold in the presence of 0.1-5.0 mM Ca2+)
Source tissue: leukemia cell (basophilic)
pH optimum: 6-9 (almost inactive at pH 6 and pH 9); 7.5 (10°C)

Van der Donk, E.M.M.; Verhagen, J.; Veldink, G.A.; Vliegenhart, J.F.G. 12-Lipoxygenase from rat basophilic leukemia cells: separation from 5-lipoxygenase and temperature-dependent inactivation by hydroperoxy fatty acid (1991), Biochim. Biophys. Acta, 1081, 135-140.
Organisms: Rattus norvegicus
Substrates and products: arachidonate + O2 -> (5Z,8Z,10E,14Z)-(12S)-12-hydroperoxyicosa-5,8,10,14-tetraenoate (i.e. 5Z,8Z,11Z,14Z-eicosatetraenoic acid); linoleic acid + O2 -> 13(S)-hydroperoxy-9Z,11E-octadecadienoic acid
Localisation: cytosol
Source tissue: leukemia cell (basophilic)
Temperature optimum: 10 °C (cytosolic fraction)
Thermal stability: 37 °C (rapid inactivation by the product hydroperoxy fatty acid, at low concentrations, 10-100 nM)
Purification: partial

Kroneck, P.M.H.; Cucurou, C.; Ullrich, V.; Ueda, N.; Suzuki, H.; Yoshimoto, T.; Matsuda, S.; Yamamoto, S. Porcine leukocyte 5- and 12-lipoxygenases are iron enzymes (1991), FEBS Lett., 287, 105-107.
Organisms: Sus scrofa
Substrates and products: arachidonate + O2 -> (5Z,8Z,10E,14Z)-(12S)-12-hydroperoxyicosa-5,8,10,14-tetraenoate (i.e. 5Z,8Z,11Z,14Z-eicosatetraenoic acid)
Metals and ions: Iron (contains 0.7 Fe atoms per enzyme)
Specific activity: 1.7 µmol/min/mg
Source tissue: leukocyte

Hansbrough, J.R.; Takahashi, Y.; Ueda, N.; Yamamoto, S.; Holtzman, M.J. Identification of a novel arachidonate 12-lipoxygenase in bovine tracheal epithelial cells distinct from leukocyte and platelet forms of the enzyme (1990), J. Biol. Chem., 265, 1771-1776.
Organisms: Bos taurus
Substrates and products: 11,14,17-eicosatrienoic acid + O2 -> ?; 11,14-eicosadienoic acid + O2 -> ?; 4,7,10,13,16,19-docosahexaenoic acid + O2 -> ?; 5,8,11,14,17-eicosapentaenoic acid + O2 -> 12-hydroxy-5,8,10,14,17-eicosapentaenoic acid; 8,11,14-eicosatrienoic acid + O2 -> 12-hydroxyeicosatrienoic acid (dihomo-gamma-linolenic acid); alpha-linolenic acid + O2 -> ?; arachidonate + O2 -> (5Z,8Z,10E,14Z)-(12S)-12-hydroperoxyicosa-5,8,10,14-tetraenoate (i.e. 5Z,8Z,11Z,14Z-eicosatetraenoic acid); gamma-linolenic acid + O2 -> 10-hydroxy-octadeca-6Z,8E,12Z-trienoic acid (i.e. 6,9,12-octadecatrienoic acid); linoleic acid + O2 -> 13(S)-hydroperoxy-9Z,11E-octadecadienoic acid (i.e. 9,12-octadecadienoic acid)
Specific activity: 0.3 µmol/min/mg (epithelial enzyme); 0.7 µmol/min/mg (leukocyte enzyme)
Localisation: cytosol
Source tissue: leukocyte; tracheal epithelium
Subunits: x * 72000, SDS-PAGE
Molecular weight: 72000 Da (x * 72000, SDS-PAGE)
pH optimum: 7.4-8

Labelle, M.; Falgueyret, J.P.; Riendeau, D.; Rokach, J. Synthesis of two analogues of arachidonic acid and their reactions with 12-lipoxygenase (1990), Tetrahedron, 46, 6301-6310.
Organisms: Sus scrofa
Substrates and products: (Z,Z,Z,E)-5,8,11,13-eicosatetraenoic acid + O2 -> ?; arachidonate + O2 -> (5Z,8Z,10E,14Z)-(12S)-12-hydroperoxyicosa-5,8,10,14-tetraenoate (i.e. 5Z,8Z,11Z,14Z-eicosatetraenoic acid; product: selective oxygenation at carbon 14 yields only the S-isomer)
KM: 0.0039 mM for (Z,Z,Z,E)-5,8,11,13-eicosatetraenoic acid

Brash, A.R.; Yokoyama, C.; Oates, J.A.; Yamamoto, S. Mechanistic studies of the dioxygenase and leukotriene synthase activities of the porcine leukocyte 12S-lipoxygenase (1989), Arch. Biochem. Biophys., 273, 414-422.
Organisms: Sus scrofa
Substrates and products: 15(S)-hydroperoxy-5Z,8Z,11Z,13E-eicosatetraenoic acid + O2 -> ? (product: 14R,15S-dihydroxy-5Z,8Z,10E,12E-eicosatetraenoic acid + 14R,15S-epoxy-5Z,8Z,10E,12E-eicosatetraenoic acid); arachidonate + O2 -> (5Z,8Z,10E,14Z)-(12S)-12-hydroperoxyicosa-5,8,10,14-tetraenoate (i.e. 5Z,8Z,11Z,14Z-eicosatetraenoic acid)
Source tissue: leukocyte

Takahashi, Y.; Ueda, N.; Yamamoto, S. Two immunologically and catalytically distinct arachidonate 12-lipoxygenases of bovine platelets and leukocytes (1988), Arch. Biochem. Biophys., 266, 613-621.
Organisms: Bos taurus
Substrates and products: 11,14,17-eicosatrienoic acid + O2 -> ? (leukocyte enzyme: 28% of the activity with arachidonic acid, platelet enzyme: less than 2% of the activity with arachidonic acid); 11,14-eicosadienoic acid + O2 -> ? (leukocyte enzyme: 15% of the activity with arachidonic acid, platelet enzyme: less than 2% of the activity with arachidonic acid); 15(S)-hydroperoxy-5Z,8Z,11Z,13E-eicosatetraenoic acid + O2 -> ? (leukocyte enzyme: 18% of the activity with arachidonic acid, platelet enzyme: 6% of the activity with arachidonic acid); 4,7,10,13,16,19-docosahexaenoic acid + O2 -> ? (leukocyte enzyme: 92% of the activity with arachidonic acid, platelet enzyme: 7% of the activity with arachidonic acid); 5(S)-hydroxy-6E,8Z,11Z,14Z-eicosatetraenoic acid + O2 -> 5,12-(5S,12S)-dihydroxy-6E,8Z,10E,14Z-eicosatetraenoic acid + 5,12-(5S,15S)-dihydroxy-6E,8Z,11Z,13E-eicosatetraenoic acid (leukocyte enzyme: 15% of the activity with arachidonic acid, platelet enzyme: less than 2% of the activity with arachidonic acid); 5,8,11,14,17-eicosapentaenoic acid + O2 -> 12-hydroxy-5,8,10,14,17-eicosapentaenoic acid (leukocyte enzyme: 73% of the activity with arachidonic acid, platelet enzyme: less than 94% of the activity with arachidonic acid); 8,11,14-eicosatrienoic acid + O2 -> 12-hydroxyeicosatrienoic acid (leukocyte enzyme: 78% of the activity with arachidonic acid, platelet enzyme: 7% of the activity with arachidonic acid); alpha-linolenic acid + O2 -> ? (leukocyte enzyme: 17% of the activity with arachidonic acid, platelet enzyme: less than 2% of the activity with arachidonic acid); arachidonate + O2 -> (5Z,8Z,10E,14Z)-(12S)-12-hydroperoxyicosa-5,8,10,14-tetraenoate (i.e. 5Z,8Z,11Z,14Z-eicosatetraenoic acid); gamma-linolenic acid + O2 -> 10-hydroxy-octadeca-6Z,8E,12Z-trienoic acid (leukocyte enzyme: 32% of the activity with arachidonic acid, platelet enzyme: less than 2% of the activity with arachidonic acid); linoleic acid + O2 -> 13(S)-hydroperoxy-9Z,11E-octadecadienoic acid (leukocyte enzyme: 11% of the activity with arachidonic acid, platelet enzyme: less than 2% of the activity with arachidonic acid)
Specific activity: 0.0003 µmol/min/mg (enzyme from platelet); 0.0011 µmol/min/mg (enzyme from leukocyte)
Localisation: cytosol
Source tissue: leukocyte; platelet
pH optimum: 7-8
Storage: -80°C, stable for at least 1 week; 4°C, half-life of leukocyte enzyme is 2 h, half-life of platelet enzyme is 70 h
Purification: partial

Yokoyama, C.; Shinjo, F.; Yoshimoto, T.; Yamamoto, S.; Oates, J.A.; Brash, A.R. Arachidonate 12-lipoxygenase purified from porcine leukocytes by immunoaffinity chromatography and its reactivity with hydroperoxyeicosatetraenoic acids (1986), J. Biol. Chem., 261, 16714-16721.
Organisms: Sus scrofa
Substrates and products: 15(S)-hydroperoxy-5Z,8Z,11Z,13E-eicosatetraenoic acid + O2 -> ? (product: (8S,15S)-dihydroperoxy-5Z,9E,11Z,13E-eicosatetraenoic acid + (14R,15S)-erythro-dihydroperoxy-5Z,8Z,10E,12E-eicosatetraenoic acid); 5(S)-hydroxy-6E,8Z,11Z,14Z-eicosatetraenoic acid + O2 -> 5,12-(5S,12S)-dihydroxy-6E,8Z,10E,14Z-eicosatetraenoic acid + 5,12-(5S,15S)-dihydroxy-6E,8Z,11Z,13E-eicosatetraenoic acid; arachidonate + O2 -> (5Z,8Z,10E,14Z)-(12S)-12-hydroperoxyicosa-5,8,10,14-tetraenoate (i.e. 5Z,8Z,11Z,14Z-eicosatetraenoic acid); gamma-linolenic acid + O2 -> 10-hydroxy-octadeca-6Z,8E,12Z-trienoic acid; linoleic acid + O2 -> 13(S)-hydroperoxy-9Z,11E-octadecadienoic acid
Inhibitors (-): arachidonic acid (substrate inhibition)
Localisation: cytosol
Source tissue: leukocyte
Subunits: x * 72000, SDS-PAGE
Molecular weight: 72000 Da (x * 72000, SDS-PAGE)
pH optimum: 7.5
Thermal stability: 4 °C (half-life: 24 h)
Storage: -70°C, 1 month; 4°C, half-life: 24 h, markedly stabilized by 0.02 mM Fe2+

Ueda, N.; Yokoyama, C.; Yamamoto, S.; Fitzsimmons, B.J.; Rokach, J.; Oates, J.A.; Brash, A.R. Lipoxin synthesis by arachidonate 12-lipoxygenase purified from porcine leukocytes (1987), Biochem. Biophys. Res. Commun., 149, 1063-1069.
Organisms: Sus scrofa
Natural substrates and products: pathway of lipoxin biosynthesis
Substrates and products: 5,15-(5S,15S)-dihydroperoxyarachidonic acid + O2 -> 5S,14R,15S-trihydroperoxy-6,10,12-trans-8-cis-eicosatetraenoic acid (product: the product is reduced to 5S,14R,15S,-8-cis-lipoxin B due to 14R-oxygenase activity of the enzyme); arachidonate + O2 -> (5Z,8Z,10E,14Z)-(12S)-12-hydroperoxyicosa-5,8,10,14-tetraenoate (i.e. 5Z,8Z,11Z,14Z-eicosatetraenoic acid); enzyme shows 14R-oxygenase activity and 14,15-leukotriene A synthase activity
Source tissue: leukocyte

Shinjo, F.; Yoshimoto, T.; Yokoyama, C.; Yamamoto, S.; Izumi, S.I.; Komatsu, N.; Watanabe, K. Studies on porcine arachidonate 12-lipoxygenase using its monoclonal antibodies (1986), J. Biol. Chem., 261, 3377-3381.
Organisms: Sus scrofa
Substrates and products: arachidonate + O2 -> (5Z,8Z,10E,14Z)-(12S)-12-hydroperoxyicosa-5,8,10,14-tetraenoate (i.e. 5Z,8Z,11Z,14Z-eicosatetraenoic acid)
Localisation: cytosol (predominant in)
Source tissue: cecum (low activity); colon (low activity); leukocyte; liver (low activity); lung (low activity); lymph node; small intestine; spleen (low activity); stomach; thymus; urinary bladder (low activity)

Flatman, S.; Hurst, J.S.; McDonald-Gibson, R.G.; Jonas, G.E.G.; Slater, T.F. Biochemical studies on a 12-lipoxygenase in human uterine cervix (1986), Biochim. Biophys. Acta, 883, 7-14.
Organisms: Homo sapiens
Substrates and products: arachidonate + O2 -> (5Z,8Z,10E,14Z)-(12S)-12-hydroperoxyicosa-5,8,10,14-tetraenoate (i.e. 5Z,8Z,11Z,14Z-eicosatetraenoic acid)
Metals and ions: Ca2+ (2 mM ATP + 1 mM CaCl2 stimulate approximately 2fold)
Activators (+): ATP (2 mM ATP + 1 mM CaCl2 stimulate approximately 2fold)
Inhibitors (-): caffeic acid (0.01 mM, 20-30% inhibition); eicosatetraynoic acid (0.01 mM, 90-95% inhibition); esculetin (0.01 mM, 90-95% inhibition); iodoacetate (1 mM, 5% inhibition); Lubrol (0.2%, 60% inhibition); NEM (1 mM, 15% inhibition); nordihydroguaiaretic acid (0.01 mM, 90-95% inhibition); p-hydroxymercuribenzoate (1 mM, 75% inhibition); Renex; Triton X-100; Tween 20
KM: 0.015 mM for arachidonic acid
Source tissue: uterine cervix
pH optimum: 6.5
Thermal stability: 4 °C (90% loss of activity after 4 h)
Storage: -20°C, remains stable for 6 weeks

German, J.B.; Kinsella, J.E. Production of trihydroxy derivatives of arachidonic and docosahexanoic acid by lipoxygenase activity in trout gill tissue (1986), Biochim. Biophys. Acta, 877, 290-298.
Organisms: Salmo sp.
Substrates and products: arachidonate + O2 -> (5Z,8Z,10E,14Z)-(12S)-12-hydroperoxyicosa-5,8,10,14-tetraenoate (i.e. 5Z,8Z,11Z,14Z-eicosatetraenoic acid; product: 12-monohydroxy derivatives + 14-monohydroxy derivatives + a mixture of the 8,11,12- and 10,11,12-trihydroxy products of arachidonic acid and 10,13,14- and 12,13,14-trihydroxy derivatives of docosahexaenoic acid)
Source tissue: gill

German, J.B.; Bruckner, G.G.; Kinsella, J.E. Lipoxygenase in trout gill tissue acting on arachidonic, eicosapentaenoic and docosahexaenoic acids (1986), Biochim. Biophys. Acta, 875, 12-20.
Organisms: Salmo sp.
Substrates and products: arachidonate + O2 -> (5Z,8Z,10E,14Z)-(12S)-12-hydroperoxyicosa-5,8,10,14-tetraenoate (i.e. 5Z,8Z,11Z,14Z-eicosatetraenoic acid); eicosapentaenoic acid + O2 -> 12-hydroxyeicosapentaenoic acid
Inhibitors (-): eicosatetraynoic acid (0.1 mM, complete inhibition); esculetin (0.01 mM, complete inhibition); Sn2+ (5 mM SnCl2, complete inhibition)
Localisation: cytosol
Source tissue: gill
pH optimum: 7 (broad)
pH range: 6.3-8.8 (pH 6.3: about 70% of maximal activity, pH 8.8: about 40% of maximal activity)

Hamasaki, Y.; Tai, H.H. Gossypol, a potent inhibitor of arachidonate 5- and 12-lipoxygenases (1985), Biochim. Biophys. Acta, 834, 37-41.
Organisms: Rattus norvegicus
Substrates and products: arachidonate + O2 -> (5Z,8Z,10E,14Z)-(12S)-12-hydroperoxyicosa-5,8,10,14-tetraenoate (i.e. 5Z,8Z,11Z,14Z-eicosatetraenoic acid)
Inhibitors (-): 5-Hydroxydopamine; 6-Hydroxydopamine; chlorpromazine; eicosatetraynoic acid; esculetin; fluphenazine; gossypol acetic acid (non-competitive with respect to arachidonate); Trifluoperazine
Source tissue: leukemia cell (basophilic)

Mitchell, P.D.; Hallam, C.; Hemsley, P.E.; Lord, G.H.; Wilkinson, D. Inhibition of platelet 12-lipoxygenase by hydroxy-fatty acids (1984), Biochem. Soc. Trans., 12, 839-841.
Organisms: Homo sapiens
Substrates and products: arachidonate + O2 -> (5Z,8Z,10E,14Z)-(12S)-12-hydroperoxyicosa-5,8,10,14-tetraenoate (i.e. 5Z,8Z,11Z,14Z-eicosatetraenoic acid)
Inhibitors (-): 3,15-dihydroxy-8,11,13-eicosatrienoic acid (IC50: 0.0075 mM); 4,15-dihydroxy-5,8,11,13-eicosatetraenoic acid (IC50: 0.0081 mM); 5,15-dihydroxy-5,8,11,13,17-eicosapentaenoic acid (IC50: 0.0008 mM); 6,17-dihydroxy-4,7,10,13,15,19-eicosahexaenoic acid (IC50: 0.0004 mM)
IC50: 0.0004 mM for 6,17-dihydroxy-4,7,10,13,15,19-eicosahexaenoic acid (IC50: 0.0004 mM); 0.0008 mM for 5,15-dihydroxy-5,8,11,13,17-eicosapentaenoic acid (IC50: 0.0008 mM); 0.0075 mM for 3,15-dihydroxy-8,11,13-eicosatrienoic acid (IC50: 0.0075 mM); 0.0081 mM for 4,15-dihydroxy-5,8,11,13-eicosatetraenoic acid (IC50: 0.0081 mM)
Source tissue: platelet

Hamasaki, Y.; Tai, H.H. Calcium stimulation of a novel 12-lipoxygenase from rat basophilic leukemia (RBL-1) cells (1984), Biochim. Biophys. Acta, 793, 393-398.
Organisms: Rattus norvegicus
Substrates and products: arachidonate + O2 -> (5Z,8Z,10E,14Z)-(12S)-12-hydroperoxyicosa-5,8,10,14-tetraenoate (i.e. 5Z,8Z,11Z,14Z-eicosatetraenoic acid)
Metals and ions: Ca2+ (stimulates); Mg2+ (stimulates); Mn2+ (stimulates)
Localisation: cytosol
Source tissue: leukemia cell (basophilic)

Yokoyama, C.; Mizuno, K.; Mitachi, H.; Yoshimoto, T.; Yamamoto, S. Partial purification and characterization of arachidonate 12-lipoxygenase from rat lung (1983), Biochim. Biophys. Acta, 750, 237-243.
Organisms: Rattus norvegicus
Substrates and products: 5,8,11,14,17-eicosapentaenoic acid + O2 -> 12-hydroxy-5,8,10,14,17-eicosapentaenoic acid; arachidonate + O2 -> (5Z,8Z,10E,14Z)-(12S)-12-hydroperoxyicosa-5,8,10,14-tetraenoate (i.e. 5Z,8Z,11Z,14Z-eicosatetraenoic acid)
Inhibitors (-): 5,8,11,14-Eicosatetraynoic acid (0.001 mM, 77% inhibition); 8-hydroxyquinoline (1 mM, 35% inhibition); BW755C (0.01 mM, 13% inhibition); EDTA (1 mM, 40% inhibition); nordihydroguaiaretic acid (0.01 mM, 48% inhibition)
KM: 0.005 mM for arachidonic acid; 0.03 mM for 5,8,11,14,17-eicosapentaenoic acid
Specific activity: 0.34 µmol/min/mg
Localisation: cytosol (more than half of the activity); microsome
Source tissue: lung
pH optimum: 7.4
pH range: 6.1-8.6 (pH 6.1: 37% of maximal activity, pH 8.6: 44% of maximal activity)
Thermal stability: 40 °C (10 min, stable below); 45 °C (10 min, 60% loss of activity); 50 °C (10 min, 86% loss of activity)
Storage: -70°C, 1 month, no appreciable loss of activity
Purification: partial

Yoshimoto, T.; Miyamoto, Y.; Ochi, K.; Yamamoto, S. Arachidonate 12-lipoxygenase of porcine leukocyte with activity for 5-hydroxyeicosatetraenoic acid (1982), Biochim. Biophys. Acta, 713, 638-646.
Organisms: Sus scrofa
Substrates and products: 5(S)-hydroxy-6E,8Z,11Z,14Z-eicosatetraenoic acid + O2 -> 5,12-(5S,12S)-dihydroxy-6E,8Z,10E,14Z-eicosatetraenoic acid + 5,12-(5S,15S)-dihydroxy-6E,8Z,11Z,13E-eicosatetraenoic acid (40% of the activity with arachidonic acid); 5,8,11,14,17-eicosapentaenoic acid + O2 -> 12-hydroxy-5,8,10,14,17-eicosapentaenoic acid (14% of the activity with arachidonic acid); 8,11,14-eicosatrienoic acid + O2 -> 12-hydroxyeicosatrienoic acid (95% of the activity with arachidonic acid); arachidonate + O2 -> (5Z,8Z,10E,14Z)-(12S)-12-hydroperoxyicosa-5,8,10,14-tetraenoate (i.e. 5Z,8Z,11Z,14Z-eicosatetraenoic acid)
Inhibitors (-): 5,8,11,14-Eicosatetraynoic acid (0.01 mM, 86% inhibition); arachidonic acid (inhibits reaction with 5-hydroxy-6,8,11,14-eicodatetraenoic acid); BW755C (0.01 mM, 72% inhibition); nordihydroguaiaretic acid (0.01 mM, 97% inhibition)
KM: 0.0045 mM for 5(S)-hydroxy-6E,8Z,11Z,14Z-eicosatetraenoic acid; 0.0066 mM for arachidonic acid
Localisation: cytosol
Source tissue: leukocyte (polymorphonuclear)
pH optimum: 7.5

Nugteren, D.H. Arachidonic acid-12-lipoxygenase from bovine platelets (1982), Methods Enzymol., 86, 49-54.
Organisms: Bos taurus
Substrates and products: arachidonate + O2 -> (5Z,8Z,10E,14Z)-(12S)-12-hydroperoxyicosa-5,8,10,14-tetraenoate (i.e. 5Z,8Z,11Z,14Z-eicosatetraenoic acid)
Inhibitors (-): 5,8,11-eicosatriynoic acid; Cu2+; eicosatetraynoic acid; epinephrine
Specific activity: 0.0018 µmol/min/mg
Source tissue: lung; platelet; spleen
Purification: partial

Wallach, D.P.; Brown, V.R. A novel preparation of human platelet lipoxygenase. Characteristics and inhibition by a variety of phenyl hydrazones and comparisons with other lipoxygenases (1981), Biochim. Biophys. Acta, 663, 361-372.
Organisms: Homo sapiens
Substrates and products: 5,8,11,14,17-eicosapentaenoic acid + O2 -> 12-hydroxy-5,8,10,14,17-eicosapentaenoic acid; 8,11,14-eicosatrienoic acid + O2 -> 12-hydroxyeicosatrienoic acid; arachidonate + O2 -> (5Z,8Z,10E,14Z)-(12S)-12-hydroperoxyicosa-5,8,10,14-tetraenoate (i.e. 5Z,8Z,11Z,14Z-eicosatetraenoic acid)
Inhibitors (-): benzoyl chloride; chloroglyoxylic acid ethyl ester; isonicotinaldehyde; methyl-4-pyridyl ketone; nicotinoyl chloride; picolinaldehyde; pyruvoyl chloride; Sn2+ (3.7 mM, complete inhibition); Zn2+ (3.7 mM, complete inhibition)
KM: 0.024 mM for 5,8,11,14,17-eicosapentaenoic acid; 0.079 mM for 8,11,14-eicosatrienoic acid
Source tissue: platelet
pH optimum: 7.5-8.5
Thermal stability: loses appreciable activity when left overnight in an ice bath; 50 °C (3 min, enzyme solubilized with 1% deoxycholate, 20% loss of activity); 65 °C (3 min, enzyme solubilized with 1% deoxycholate, complete loss of activity)

Koshihara, Y.; Mizumura, M.; Murota, S.I. Predominant synthesis of 5-hydroxyeicosatetraenoic acid by a cloned mastocytoma P-815 line, 2-E-6 cells (1982), Biochim. Biophys. Acta, 712, 42-47.
Organisms: Mus musculus
Substrates and products: arachidonate + O2 -> (5Z,8Z,10E,14Z)-(12S)-12-hydroperoxyicosa-5,8,10,14-tetraenoate (i.e. 5Z,8Z,11Z,14Z-eicosatetraenoic acid)
Source tissue: P-815 cell; peritoneum (very high 12-lipoxygenase activity)

Reddy, G.R.; Ueda, N.; Suzuki, T.; Yamamoto, S.; Ishimura, K.; Kawada, N.; Mizoguchi, Y. Characterization of arachidonate 12-lipoxygenase found in the liver of mongrel dog and its immunohistochemical localization in neutrophils (1995), Tokushima J. Exp. Med., 42, 27-35.
Organisms: Canis lupus familiaris
Substrates and products: alpha-linolenic acid + O2 -> ?; arachidonate + O2 -> (5Z,8Z,10E,14Z)-(12S)-12-hydroperoxyicosa-5,8,10,14-tetraenoate (i.e. 5Z,8Z,11Z,14Z-eicosatetraenoic acid); gamma-linolenic acid + O2 -> 10-hydroxy-octadeca-6Z,8E,12Z-trienoic acid; linoleic acid + O2 -> 13(S)-hydroperoxy-9Z,11E-octadecadienoic acid
Localisation: cytosol
Source tissue: liver (enzyme activity is attributed predominantly to the neutrophils appearing in sinusoidal cavities rather than the non-parechymal cells); neutrophil

McDonnell, M.; Davis, W.; Li, H.; Funk, C.D. Characterization of the murine epidermal 12/15-lipoxygenase (2001), Prostaglandins Other Lipid Mediat., 63, 93-107.
Organisms: Mus musculus
Protein: four 12-lipoxygenase: 1.platelet-type 12-lipoxygenase, 2. leukocyte-type lipoxygenase, 3. epidermal-type lipoxygenase, 4. 12(R)-lipoxygenase
Substrates and products: 4,7,10,13,16,19-docosahexaenoic acid + O2 -> 14-hydroxy-4,7,10,12,16,19-docosahexaenoic acid; 5,8,11,14,17-eicosapentaenoic acid + O2 -> 12-hydroxy-5,8,10,14,17-eicosapentaenoic acid (product: 12-hydroxyeicosapentaenoic acid); 6,9,12-octadecatrienoic acid + O2 -> 13-hydroxy-6,9,12-octadecatrienoic acid; 8,11,14-eicosatrienoic acid + O2 -> 12-hydroxyeicosatrienoic acid; arachidonate + O2 -> (5Z,8Z,10E,14Z)-(12S)-12-hydroperoxyicosa-5,8,10,14-tetraenoate (i.e. 5Z,8Z,11Z,14Z-eicosatetraenoic acid; product: 12-hydroxyeicosatetraenoic acid and 15-hydroxyeicosatetraenoic acid in the ratio of 6:1); gamma-linolenic acid + O2 -> 10-hydroxy-octadeca-6Z,8E,12Z-trienoic acid
Localisation: cytosol
Source tissue: blastocyst; embryo; epidermis; oocyte
pH optimum: 7.3-7.9
Temperature optimum: 25-37 °C
Thermal stability: 4 °C (half-life: less than 1 h)
Storage: 4°C, half-life: less than 1 h
Cloning: expression in HEK 293 cells
Names used: 12(R)-lipoxygenase; epidermal-type lipoxygenase; leukocyte-type lipoxygenase; platelet-type 12-lipoxygenase

Coffa, G.; Hill, E.M. Discovery of an 11(R)- and 12(S)-lipoxygenase activity in ovaries of the mussel Mytilus edulis (2000), Lipids, 35, 1195-1204.
Organisms: Mytilus edulis
Substrates and products: arachidonate + O2 -> (5Z,8Z,10E,14Z)-(12S)-12-hydroperoxyicosa-5,8,10,14-tetraenoate (i.e. 5Z,8Z,11Z,14Z-eicosatetraenoic acid)
Source tissue: ovary (expression is dependent on differentiation of the ovary)

Richards, K.M.; Marnett, L.J. Leukocyte 12-lipoxygenase: Expression, purification, and investigation of the role of methionine residues in turnover-dependent inactivation and 5,8,11,14-eicosatetraynoic acid inhibition (1997), Biochemistry, 36, 6692-6699.
Organisms: Sus scrofa
Substrates and products: arachidonate + O2 -> (5Z,8Z,10E,14Z)-(12S)-12-hydroperoxyicosa-5,8,10,14-tetraenoate (i.e. 5Z,8Z,11Z,14Z-eicosatetraenoic acid)
Inhibitors (-): 5,8,11,14-Eicosatetraynoic acid
KM: 0.004 mM for arachidonic acid (mutant enzyme M338L); 0.007 mM for arachidonic acid (mutant enzyme M562L); 0.009 mM for arachidonic acid (wild type enzyme); 0.018 mM for arachidonic acid (mutant enzyme M367V)
kcat: 7.2 s-1 for arachidonic acid (mutant enzyme M561L); 8.4 s-1 for arachidonic acid (wild type enzyme and mutant enzyme M338L); 18 s-1 for arachidonic acid (mutant enzyme M367V)
Specific activity: 12 µmol/min/mg
Source tissue: leukocyte
Variants: M338L (Km-value for arachidonic acid is about 1/2 that of the wild type enzyme); M367V (Km-value for arachidonic acid and turnover number are approximately double that of the wild-type enzyme); M562L (Km-value for arachidonic acid is 77% of that of the wild type enzyme, turnover number is 85% of that of the wild type)
Stability: 15-25% loss of activity upon freezing and thawing
Storage: -80°C, stable for at least 4 months
Cloning: enzyme is cloned into the expression vectors pSE280, pSE380, and pSE420. PSE380 yields the highest level of 12-lipoxygenase activity, expression in Escherichia coli Top10 cells

Krieg, P.; Kinzig, A.; Ress-Löschke, M.; Vogel, S.; Vanlandingham, B.; Stephan, M.; Lehmann, W.D.; Marks, F.; Furstenberger, G. 12-Lipoxygenase isoenzymes in mouse skin tumor development (1995), Mol. Carcinog., 14, 118-129.
Organisms: Homo sapiens, Mus musculus
Substrates and products: arachidonate + O2 -> (5Z,8Z,10E,14Z)-(12S)-12-hydroperoxyicosa-5,8,10,14-tetraenoate (i.e. 5Z,8Z,11Z,14Z-eicosatetraenoic acid) [Homo sapiens]; arachidonate + O2 -> (5Z,8Z,10E,14Z)-(12S)-12-hydroperoxyicosa-5,8,10,14-tetraenoate (i.e. 5Z,8Z,11Z,14Z-eicosatetraenoic acid; product: leukocyte-type enzyme produces 12-hydroxyeicosatetraenoic acid and 15-hydroxyeicosatetraenoic acid, platelet-type enzyme produces only 12-hydroxyeicosatetraenoic acid) [Mus musculus]; linoleic acid + O2 -> 13(S)-hydroperoxy-9Z,11E-octadecadienoic acid [Mus musculus]
Source tissue: carcinoma cell (most tumors show constitutive overexpression of platelet-type mRNA, leukocyte-type specific transcripts are detectable only in a few tumors) [Mus musculus]; epidermis [Mus musculus, Homo sapiens]; keratinocyte (platelet-type enzyme is the 12-lipoxygenase isoform responsible for the generation of most of the 12-hydroxyeicosateteaenoic acid) [Mus musculus]; leukocyte [Homo sapiens]; papilloma cell [Mus musculus]; skin [Mus musculus]
Cloning: two cDNA clones encoding the platelet-type and the leukocyte-type isoforms expressed in COS-7 cells [Mus musculus]

Hada, T.; Hagiya, H.; Suzuki, H.; Arakawa, T.; Nakamura, M.; Matsuda, S.; Yoshimoto, T.; Yamamoto, S.; Azekawa, T.; Morita, Y.; et al. Arachidonate 12-lipoxygenase of rat pineal glands: catalytic properties and primary structure deduced from its cDNA (1994), Biochim. Biophys. Acta, 1211, 221-228.
Organisms: Rattus norvegicus
Substrates and products: arachidonate + O2 -> (5Z,8Z,10E,14Z)-(12S)-12-hydroperoxyicosa-5,8,10,14-tetraenoate (i.e. 5Z,8Z,11Z,14Z-eicosatetraenoic acid); gamma-linolenic acid + O2 -> 10-hydroxy-octadeca-6Z,8E,12Z-trienoic acid (101% of the activity with arachidonic acid); linoleic acid + O2 -> 13(S)-hydroperoxy-9Z,11E-octadecadienoic acid (35% of the activity with arachidonic acid)
Source tissue: pineal gland
Subunits: x * 75305, calculation of nucleotide sequence
Molecular weight: 75305 Da (x * 75305, calculation of nucleotide sequence)

Reddy, R.G.; Yoshimoto, T.; Yamamoto, S.; Funk, C.D.; Marnett, L.J. Expression of porcine leukocyte 12-lipoxygenase in a baculovirus/insect cell system and its characterization (1994), Arch. Biochem. Biophys., 312, 219-226.
Organisms: Sus scrofa
Substrates and products: arachidonate + O2 -> (5Z,8Z,10E,14Z)-(12S)-12-hydroperoxyicosa-5,8,10,14-tetraenoate (i.e. 5Z,8Z,11Z,14Z-eicosatetraenoic acid; product: the 12-(S)-enantiomer is the predominant product); linoleic acid + O2 -> 13(S)-hydroperoxy-9Z,11E-octadecadienoic acid (19% of the activity with arachidonic acid)
Inhibitors (-): 5,8,11,14-Eicosatetraynoic acid (IC50: 0.00006 mM); nordihydroguaiaretic acid (IC50: 0.0022 mM)
IC50: 0.00006 mM for 5,8,11,14-Eicosatetraynoic acid (IC50: 0.00006 mM); 0.0022 mM for nordihydroguaiaretic acid (IC50: 0.0022 mM)
KM: 0.022 mM for arachidonic acid; 0.03 mM for linoleic acid
Specific activity: 0.033 µmol/min/mg
Source tissue: leukocyte
Storage: -70°C, 20% glycerol, 10 mM 2-mercaptoethanol, 0.3% Triton X-305, enzyme retains complete activity after 1 month
Cloning: expression in insect cells using a baculovirus expression vector, expression as an N-terminal fusion protein with a 31-amino acid polypeptide carrying a six-histidine tag and an enterokinase cleavage site